A drug group

[Class]
* Gastrointestinal agent
* DG01975  Agents for peptic ulcer
* DG02008  Gastric mucosal protectant

Name of this drug group: Sucralfate
KEGG drug group DG00025

[Members]
* C07314  Sucralfate
* D00446  Sucralfate (USP/INN); Sucralfate hydrate (JP18)  <JP/US>

[Comment]
* ATC code: A02BX02
